SBML model, repository biomodels-net/path2models: Type II diabetes mellitus

Organism: Homo sapiens
Annotated as: KEGG hsa04930

Model of “Type II diabetes mellitus” in “Homo sapiens (human)”
Insulin resistance is strongly associated with type II diabetes. "Diabetogenic" factors including FFA, TNFalpha and cellular stress induce insulin resistance through inhibition of IRS1 functions. Serine/threonine phosphorylation, interaction with SOCS, regulation of the expression, modification of the cellular localization, and degradation represent the molecular mechanisms stimulated by them. Various kinases (ERK, JNK, IKKbeta, PKCzeta, PKCtheta and mTOR) are involved in this process. The development of type II diabetes requires impaired beta-cell function. Chronic hyperglycemia has been shown to induce multiple defects in beta-cells. Hyperglycemia has been proposed to lead to large amounts of reactive oxygen species (ROS) in beta-cells, with subsequent damage to cellular components including PDX-1. Loss of PDX-1, a critical regulator of insulin promoter activity, has also been proposed as an important mechanism leading to beta-cell dysfunction. Although there is little doubt as to the importance of genetic factors in type II diabetes, genetic analysis is difficult due to complex interaction among multiple susceptibility genes and between genetic and environmental factors. Genetic studies have therefore given very diverse results. Kir6.2 and IRS are two of the candidate genes. It is known that Kir6.2 and IRS play central roles in insulin secretion and insulin signal transmission, respectively.
Original Entry
KGML comment: “Creation date: Jul 2, 2009 13:14:53 +0900 (JST)”
KGML version was: 0.71

Compartments: Type II diabetes mellitus (size 1)

Species
- PKM2: symbol qual_PKM2; KEGG hsa:5313; KEGG hsa:5315; GeneID 5313; GeneID 5315; OMIM:609712; OMIM:179050; Ensembl ENSG00000143627; Ensembl ENSG00000067225. Original Kegg Entry Description for “PKLR, PK1, PKL, PKR, PKRL, RPK”: pyruvate kinase, liver and RBC Description for “PKM2, CTHBP, MGC3932, OIP3, PK3, PKM, TCB, THBP1”: pyruvate kinase, muscle
- PIK3: symbol qual_PIK3; KEGG hsa:23533; KEGG hsa:5290; KEGG hsa:5291; KEGG hsa:5293; KEGG hsa:5294; KEGG hsa:5295; KEGG hsa:5296; KEGG hsa:8503. Original Kegg Entry Description for “PIK3R5, F730038I15Rik, FLJ26116, FOAP-2, P101-PI3K, p101”: phosphoinositide-3-kinase, regulatory subunit 5 Description for “PIK3CA, MGC142161, MGC142163, PI3K, p110-alpha”: phosphoinositide-3-kinase, catalytic, alpha polypeptide Description for “PIK3CB, DKFZp779K1237, MGC133043, P110BETA, PI3K, PI3KBETA, PIK3C1”: phosphoinositide-3-kinase, catalytic, beta polypeptide (EC:2.7.1.153) Description for “PIK3CD, P110DELTA, PI3K, p110D”: phosphoinositide-3-kinase, catalytic, delta polypeptide (EC:2.7.1.153) Description for “PIK3CG, PI3CG, PI3K, PI3Kgamma, PIK3”: p
- SLC2A4: symbol qual_SLC2A4; KEGG hsa:6517; GeneID 6517; OMIM:138190; Ensembl ENSG00000181856; UniProt P14672 SLC2A4; UniProt Q05BQ3 SLC2A4; hgnc HGNC:11009. Original Kegg Entry Description for “SLC2A4, GLUT4”: solute carrier family 2 (facilitated glucose transporter), member 4
- IRS1: symbol qual_IRS1; KEGG hsa:3667; GeneID 3667; OMIM:147545; Ensembl ENSG00000169047; UniProt P35568 IRS1; hgnc HGNC:6125. Original Kegg Entry Description for “IRS1, HIRS-1”: insulin receptor substrate 1
- INSR: symbol qual_INSR; KEGG hsa:3643; GeneID 3643; OMIM:147670; Ensembl ENSG00000171105; UniProt P06213 INSR; hgnc HGNC:6091; EC 2.7.10.1. Original Kegg Entry Description for “INSR, CD220, HHF5”: insulin receptor (EC:2.7.10.1)
- INS: symbol qual_INS; KEGG hsa:3630; GeneID 3630; OMIM:176730; Ensembl ENSG00000254647; UniProt P01308 INS; hgnc HGNC:6081. Original Kegg Entry Description for “INS, IDDM2, ILPR, IRDN, MODY10”: insulin
- ATP: symbol qual_ATP; KEGG C00002; CHEBI:15422. Original Kegg Entry Adenosine 5'-triphosphate All given names: ATP Adenosine 5'-triphosphate Formula: C10H16N5O13P3
- Pyruvate: symbol qual_Pyruvate; KEGG C00022; CHEBI:32816. Original Kegg Entry Pyroracemic acid All given names: Pyruvate Pyruvic acid 2-Oxopropanoate 2-Oxopropanoic acid Pyroracemic acid Formula: C3H4O3
- K+: symbol qual_K; KEGG C00238; CHEBI:29103. Original Kegg Entry Potassium ion All given names: Potassium cation K+ Potassium(1+) Potassium ion Formula: K
- Glucose: symbol qual_Glucose; KEGG C00031; CHEBI:4167. Original Kegg Entry Glucose All given names: D-Glucose Grape sugar Dextrose Glucose Formula: C6H12O6
- SOCS: symbol qual_SOCS; KEGG hsa:122809; KEGG hsa:8651; KEGG hsa:8835; KEGG hsa:9021; GeneID 122809; GeneID 8651; GeneID 8835; GeneID 9021. Original Kegg Entry Description for “SOCS4, DKFZp686J1568, SOCS7”: suppressor of cytokine signaling 4 Description for “SOCS1, CIS1, CISH1, JAB, SOCS-1, SSI-1, SSI1, TIP3”: suppressor of cytokine signaling 1 Description for “SOCS2, CIS2, Cish2, SOCS-2, SSI-2, SSI2, STATI2”: suppressor of cytokine signaling 2 Description for “SOCS3, ATOD4, CIS3, Cish3, MGC71791, SOCS-3, SSI-3, SSI3”: suppressor of cytokine signaling 3
- MAPK: symbol qual_MAPK; KEGG hsa:5594; KEGG hsa:5595; GeneID 5594; GeneID 5595; OMIM:176948; OMIM:601795; Ensembl ENSG00000100030; Ensembl ENSG00000102882. Original Kegg Entry Description for “MAPK1, ERK, ERK2, ERT1, MAPK2, P42MAPK, PRKM1, PRKM2, p38, p40, p41, p41mapk”: mitogen-activated protein kinase 1 Description for “MAPK3, ERK-1, ERK1, ERT2, HS44KDAP, HUMKER1A, MGC20180, P44ERK1, P44MAPK, PRKM3, p44-ERK1, p44-MAPK”: mitogen-activated protein kinase 3
- Fatty acid: symbol qual_Fatty_acid; KEGG C00162; CHEBI:35366. Original Kegg Entry Fatty acid Formula: CHO2R
- Ca2+: symbol qual_Ca2; KEGG C00076; CHEBI:29108. Original Kegg Entry Calcium ion All given names: Calcium cation Ca2+ Calcium(2+) Calcium ion Formula: Ca
- ADIPOQ: symbol qual_ADIPOQ; KEGG hsa:9370; GeneID 9370; OMIM:605441; Ensembl ENSG00000181092; UniProt Q15848 ADIPOQ; UniProt A8K660; UniProt B2R773; hgnc HGNC:13633. Original Kegg Entry Description for “ADIPOQ, ACDC, ACRP30, ADIPQTL1, ADPN, APM-1, APM1, GBP28”: adiponectin, C1Q and collagen domain containing
- IKBKB: symbol qual_IKBKB; KEGG hsa:3551; GeneID 3551; OMIM:603258; Ensembl ENSG00000104365; UniProt O14920 IKBKB; UniProt B4E0U4 IKBKB; hgnc HGNC:5960; EC 2.7.11.10. Original Kegg Entry Description for “IKBKB, FLJ33771, FLJ36218, FLJ38368, FLJ40509, IKK-beta, IKK2, IKKB, MGC131801, NFKBIKB”: inhibitor of kappa light polypeptide gene enhancer in B-cells, kinase beta (EC:2.7.11.10)
- PRKC: symbol qual_PRKC; KEGG hsa:5580; KEGG hsa:5581; GeneID 5580; GeneID 5581; OMIM:176977; OMIM:176975; Ensembl ENSG00000163932; Ensembl ENSG00000171132. Original Kegg Entry Description for “PRKCD, MAY1, MGC49908, PKCD, nPKC-delta”: protein kinase C, delta Description for “PRKCE, MGC125656, MGC125657, PKCE, nPKC-epsilon”: protein kinase C, epsilon (EC:2.7.11.13)
- PDX1: symbol qual_PDX1; KEGG hsa:3651; GeneID 3651; OMIM:600733; Ensembl ENSG00000139515; UniProt P52945 PDX1; hgnc HGNC:6107. Original Kegg Entry Description for “PDX1, GSF, IDX-1, IPF1, IUF1, MODY4, PDX-1, STF-1”: pancreatic and duodenal homeobox 1
- IRS: symbol qual_IRS; KEGG hsa:3667; KEGG hsa:8471; KEGG hsa:8660; GeneID 3667; GeneID 8471; GeneID 8660; OMIM:147545; OMIM:603510. Original Kegg Entry Description for “IRS1, HIRS-1”: insulin receptor substrate 1 Description for “IRS4, IRS-4, PY160”: insulin receptor substrate 4 Description for “IRS2, IRS-2”: insulin receptor substrate 2
- MAPK: symbol qual_MAPK_1; KEGG hsa:5599; KEGG hsa:5601; KEGG hsa:5602; GeneID 5599; GeneID 5601; GeneID 5602; OMIM:601158; OMIM:602896. Original Kegg Entry Description for “MAPK8, JNK, JNK1, JNK1A2, JNK21B1/2, PRKM8, SAPK1”: mitogen-activated protein kinase 8 Description for “MAPK9, JNK-55, JNK2, JNK2A, JNK2ALPHA, JNK2B, JNK2BETA, PRKM9, SAPK, p54a, p54aSAPK”: mitogen-activated protein kinase 9 (EC:2.7.11.24) Description for “MAPK10, FLJ12099, FLJ33785, JNK3, JNK3A, MGC50974, PRKM10, p493F12, p54bSAPK”: mitogen-activated protein kinase 10 (EC:2.7.11.24)
- PRKCZ: symbol qual_PRKCZ; KEGG hsa:5590; GeneID 5590; OMIM:176982; Ensembl ENSG00000067606; UniProt Q05513 PRKCZ; UniProt B7Z2J7 PRKCZ; UniProt E9PCW2 PRKCZ; hgnc HGNC:9412. Original Kegg Entry Description for “PRKCZ, PKC-ZETA, PKC2”: protein kinase C, zeta (EC:2.7.11.13)
- TNF: symbol qual_TNF; KEGG hsa:7124; GeneID 7124; OMIM:191160; Ensembl ENSG00000232810; UniProt P01375 TNF; UniProt C1K3N5; UniProt Q5STB3; hgnc HGNC:11892. Original Kegg Entry Description for “TNF, DIF, TNF-alpha, TNFA, TNFSF2”: tumor necrosis factor
- CACNA1: symbol qual_CACNA1; KEGG hsa:773; KEGG hsa:774; KEGG hsa:775; KEGG hsa:776; KEGG hsa:777; KEGG hsa:8913; GeneID 773; GeneID 774. Original Kegg Entry Description for “CACNA1A, APCA, BI, CACNL1A4, CAV2.1, EA2, FHM, HPCA, MHP, MHP1, SCA6”: calcium channel, voltage-dependent, P/Q type, alpha 1A subunit Description for “CACNA1B, BIII, CACNL1A5, CACNN, Cav2.2”: calcium channel, voltage-dependent, N type, alpha 1B subunit Description for “CACNA1C, CACH2, CACN2, CACNL1A1, CCHL1A1, CaV1.2, MGC120730, TS”: calcium channel, voltage-dependent, L type, alpha 1C subunit Description for “CACNA1D, CACH3, CACN4, CACNL1A2, CCHL1A2, Cav1.3”: calcium channel, voltage-dependent, L type, alpha 1D subunit Description for “CACNA1E, BII, CACH6,
- GCK: symbol qual_GCK; KEGG hsa:2645; KEGG hsa:3098; KEGG hsa:3099; KEGG hsa:3101; KEGG hsa:80201; GeneID 2645; GeneID 3098; GeneID 3099. Original Kegg Entry Description for “GCK, FGQTL3, GK, GLK, HHF3, HK4, HKIV, HXKP, LGLK, MODY2”: glucokinase (hexokinase 4) Description for “HK1, HK1-ta, HK1-tb, HK1-tc, HKI, HXK1”: hexokinase 1 Description for “HK2, DKFZp686M1669, HKII, HXK2”: hexokinase 2 (EC:2.7.1.1) Description for “HK3, HKIII, HXK3”: hexokinase 3 (white cell) (EC:2.7.1.1) Description for “HKDC1, FLJ22761, FLJ37767, MGC125688”: hexokinase domain containing 1 (EC:2.7.1.1)
- MTOR: symbol qual_MTOR; KEGG hsa:2475; GeneID 2475; OMIM:601231; Ensembl ENSG00000198793; UniProt P42345 MTOR; hgnc HGNC:3942; EC 2.7.11.1. Original Kegg Entry Description for “MTOR, FLJ44809, FRAP, FRAP1, FRAP2, RAFT1, RAPT1”: mechanistic target of rapamycin (serine/threonine kinase) (EC:2.7.11.1)
- MAFA: symbol qual_MAFA; KEGG hsa:389692; GeneID 389692; OMIM:610303; Ensembl ENSG00000182759; UniProt Q8NHW3 MAFA; hgnc HGNC:23145. Original Kegg Entry Description for “MAFA, RIPE3b1, hMafA”: v-maf musculoaponeurotic fibrosarcoma oncogene homolog A (avian)
- SLC2A2: symbol qual_SLC2A2; KEGG hsa:6514; GeneID 6514; OMIM:138160; Ensembl ENSG00000163581; UniProt P11168 SLC2A2; hgnc HGNC:11006. Original Kegg Entry Description for “SLC2A2, GLUT2”: solute carrier family 2 (facilitated glucose transporter), member 2
- KCNJ11: symbol qual_KCNJ11; KEGG hsa:3767; GeneID 3767; OMIM:600937; Ensembl ENSG00000187486; UniProt B2RC52; UniProt B4DWI4 KCNJ11; UniProt E9PNK0 KCNJ11; hgnc HGNC:6257. Original Kegg Entry Description for “KCNJ11, BIR, HHF2, IKATP, KIR6.2, MGC133230, PHHI, TNDM3”: potassium inwardly-rectifying channel, subfamily J, member 11
- ABCC8: symbol qual_ABCC8; KEGG hsa:6833; GeneID 6833; OMIM:600509; Ensembl ENSG00000006071; UniProt Q09428 ABCC8; hgnc HGNC:59. Original Kegg Entry Description for “ABCC8, ABC36, HHF1, HI, HRINS, MRP8, PHHI, SUR, SUR1, SUR1delta2, TNDM2”: ATP-binding cassette, sub-family C (CFTR/MRP), member 8
- Adipocytokine signaling pathway: symbol qual_Adipocytokine_signaling_pathway; KEGG hsa04920. Original Kegg Entry Adipocytokine signaling pathway - Homo sapiens (human)
- Insulin signaling pathway: symbol qual_Insulin_signaling_pathway; KEGG hsa04910. Original Kegg Entry Insulin signaling pathway - Homo sapiens (human)
- Apoptosis: symbol qual_Apoptosis; KEGG hsa04210; GO:0006915. Original Kegg Entry Apoptosis - Homo sapiens (human)
- Maturity onset diabetes of the young: symbol qual_Maturity_onset_diabetes_of_the_young; KEGG hsa04950. Original Kegg Entry Maturity onset diabetes of the young - Homo sapiens (human)

Logical rules
- INSR: 
   inputs: INS (activates)
- IRS1: 
   inputs: INSR (activates)
- PIK3: 
   inputs: IRS1 (activates)
- IRS: 
   inputs: INSR (activates)
- PIK3: 
   inputs: IRS (activates)
- SLC2A4: 
   inputs: ADIPOQ (regulates)
- MAPK (qual_MAPK): 
   inputs: INSR (regulates)
- IKBKB: 
   inputs: TNF (regulates)
- MAPK (qual_MAPK_1): 
   inputs: TNF (regulates)
- MTOR: 
   inputs: TNF (regulates)
- SLC2A4: 
   inputs: PIK3 (regulates)
- MTOR: 
   inputs: PIK3 (regulates)
- PRKCZ: 
   inputs: PIK3 (regulates)
- IRS: 
   inputs: SOCS (inhibits)
- INSR: 
   inputs: SOCS (inhibits)
- IRS: 
   inputs: IKBKB (inhibits)
- IRS: 
   inputs: MAPK (qual_MAPK_1) (inhibits)
- IRS: 
   inputs: MTOR (inhibits)
- IRS: 
   inputs: PRKCZ (inhibits)
- IRS: 
   inputs: PRKC (inhibits)
- IRS: 
   inputs: MAPK (qual_MAPK) (regulates)
- INS: 
   inputs: PDX1 (activates)
- INS: 
   inputs: MAFA (activates)
- Fatty acid: 
   inputs: IKBKB (regulates)
- Fatty acid: 
   inputs: MAPK (qual_MAPK_1) (regulates)
- Glucose: 
   inputs: PRKC (regulates)
- Glucose: 
   inputs: GCK (regulates)
- Pyruvate: 
   inputs: PKM2 (regulates)
- ATP: 
   inputs: ABCC8 (regulates)
- ATP: 
   inputs: KCNJ11 (regulates)
- CACNA1: 
   inputs: ABCC8 (regulates)
- CACNA1: 
   inputs: KCNJ11 (regulates)
- Glucose: 
   inputs: SLC2A2 (regulates)
- K+: 
   inputs: KCNJ11 (regulates)
- INS: 
   inputs: CACNA1 (regulates)
- PKM2: 
   inputs: GCK (regulates)